# zfyve28, zinc finger, FYVE domain containing 28 (Danio rerio)

Lipid-related gene in the LIPID MAPS Proteome Database (LMP012221). Gene ID 777615. UniProt A0JMD2.

Synonyms: id:ibd1374; zgc:152894
Alternate names: lateral signaling target protein 2 homolog; zinc finger FYVE domain-containing protein 28
Function: Negative regulator of epidermal growth factor receptor (EGFR) signaling. Acts by promoting EGFR degradation in endosomes when not monoubiquitinated (By similarity). {ECO:0000250}.
Ptm: Monoubiquitination at Lys-87 prevents binding to phosphatidylinositol 3-phosphate (PI3P) and localization to early endosome membranes. {ECO:0000250}.
Similarity: Belongs to the lst-2 family. {ECO:0000305}.
Similarity: Contains 1 FYVE-type zinc finger. {ECO:0000255 PROSITE-ProRule:PRU00091}.
Subcellular Location: Cytoplasm, cytosol. Early endosome membrane. Note=Localizes to early endosome membrane in absence of Lys-87 monoubiquitination. Localizes to cytosol when monoubiquitinated (By similarity). {ECO:0000250}.
GO function: metal ion binding (IEA); phosphatidylinositol-3-phosphate binding (ISS)
GO process: negative regulation of epidermal growth factor receptor signaling pathway (ISS); negative regulation of epidermal growth factor-activated receptor activity (ISS)
GO component: cytosol (ISS); early endosome membrane (ISS)
Domains: FYVE zinc finger; Zinc finger, FYVE-related; Zinc finger, FYVE/PHD-type; Zinc finger, RING/FYVE/PHD-type